obscnb (ZFIN:ZDB-GENE-070119-5)
Organism: Danio rerio
Type: Gene Ontology causal activity model

Annotated activities:
- obscnb acts causally upstream of or within myofibril assembly [mutant phenotype: PMID 16779859]
- obscnb acts causally upstream of or within striated muscle cell development [mutant phenotype: PMID 16779859]
- obscnb acts causally upstream of or within retina development in camera-type eye [mutant phenotype: PMID 19931525]
Other statements:
- obscnb (located in M band) [direct assay: PMID 16779859]